tRNA (cytosine-5-)-methyltransferase (gene TRDMT1, UniProt Q7YS61, BMDBP00401)

Organism: Bos taurus
Type: enzyme
EC: 2.1.1.204
General function: Replication, recombination and repair
Specific function: Specifically methylates cytosine 38 in the anticodon loop of tRNA(Asp).

Associated metabolites
S-Adenosylmethionine; 5-Methylcytosine